Bptf (MGI:MGI:2444008)
GO-CAM causal activity model. Organism: Mus musculus.

Annotated activities:
- Bptf acts causally upstream of or within endoderm development (results in development of primitive endoderm) [mutant phenotype: PMID 18974875]
- Bptf acts causally upstream of or within anterior/posterior pattern specification (occurs in embryo) [mutant phenotype: PMID 18974875]
- Bptf acts causally upstream of or within embryonic placenta development (results in development of ectoplacental cone) [mutant phenotype: PMID 18794365]
- Bptf acts causally upstream of or within negative regulation of transcription by RNA polymerase II [sequence orthology: GO_REF:0000008]
- Bptf acts causally upstream of or within anterior/posterior pattern specification (occurs in ectoplacental cone) [mutant phenotype: PMID 18794365]
- Bptf has transcription factor binding [sequence orthology: GO_REF:0000008]